Relations of Homo sapiens CREG2 in Comparative Toxicogenomics Database, through Pathway Commons

CREG2 is affected by 17beta-estradiol [PMID 31614463]; BKM120 [PMID 36139627]; Copper [PMID 20971185]; Lactic Acid [PMID 30851411]; N(alpha)-methyl-L-tryptophan [PMID 31054353]; S-(1,2-dichlorovinyl)-L-cysteine [PMID 35811015]; all-trans-retinoic acid [PMID 31600526]; atrazine [PMID 22378314]; avobenzone [PMID 31016361]; benzo[a]pyrene [PMID 27901495]; bisphenol A [PMID 31601247]; calcitriol [PMID 16002434]; dinophysistoxin 1 [PMID 28939011]; fulvestrant [PMID 31601247]; lead(0) [PMID 28903495]; lipopolysaccharide [PMID 35811015]; pentanal [PMID 26079696]; sotorasib [PMID 36139627]; trametinib [PMID 36139627].